Olfr150 (MGI:MGI:2659178)
GO-CAM causal activity model. Organism: Mus musculus.

Annotated activities:
- Or8g50 acts causally upstream of or within sensory perception of smell [PMID 14611657]
- Or8g50 acts causally upstream of or within G protein-coupled receptor signaling pathway [PMID 14611657]
- Or8g50 has olfactory receptor activity [PMID 14611657]
Other statements:
- Or8g50 (located in membrane) [PMID 14611657]